Reaction: UDPglucuronate + Codeine <-> UDP + Codeine beta-D-glucuronide (SABIO-RK)
MetaNetX Reaction: MNXR130768

Homo sapiens: glucuronosyltransferase (EC 2.4.1.17).
  - UDPglucuronate + Codeine => UDP + Codeine beta-D-glucuronide; rate law Michaelis-Menten; pH 7.5, 37 °C; concentration(UDPglucuronate) 0.005 M, Vmax 1.05e-08 ± 5.5e-10 mol s^-1 g^-1, concentration(unknown compound) 0 to 1 mg/ml, Km(Codeine) 0.0026 ± 0.0002 M, concentration(Codeine) 5e-05 to 0.01 M
  - UDPglucuronate + Codeine => UDP + Codeine beta-D-glucuronide; rate law Uncompetitive substrate inhibition; recombinant; pH 7.5, 37 °C; Vmax 1.233e-09 ± 6.667e-11 mol s^-1 g^-1, concentration(UDPglucuronate) 0.005 M, concentration(unknown compound) 0 to 1 mg/ml, concentration(Codeine) 5e-05 to 0.01 M, Km(Codeine) 0.0004 ± 4e-05 M
  - Codeine + UDPglucuronate => UDP + Codeine beta-D-glucuronide; rate law Michaelis-Menten; recombinant; pH 7.5, 37 °C; concentration(unknown compound) 0 to 1 mg/ml, concentration(Codeine) 5e-05 to 0.01 M, Km(Codeine) 0.0013 ± 0.00016 M, Vmax 1.667e-08 ± 1.667e-10 mol s^-1 g^-1, concentration(UDPglucuronate) 0.005 M
Homo sapiens: glucuronosyltransferase (EC 2.4.1.17), UGT2B7 (P16662). Source: Evaluation of 3'-azido-3'-deoxythymidine, morphine, and codeine as probe substrates for UDP-glucuronosyltransferase 2B7 (UGT2B7) in human liver microsomes: specificity and influence of the UGT2B7*2 polymorphism (PMID 12920168).
  - Codeine + UDPglucuronate => Codeine beta-D-glucuronide + UDP; tissue liver; rate law Michaelis-Menten; recombinant; pH 7.5, 37 °C; Km(Codeine) 0.0012 ± 0.00016 M, concentration(unknown compound) 0 to 1 mg/ml, Vmax 1.583e-08 ± 1.667e-10 mol s^-1 g^-1, concentration(Codeine) 5e-05 to 0.01 M, concentration(UDPglucuronate) 0.005 M